# cyclase (Cyclase, AVL59_46195, UniProt A0A1B1BB21)

Organism: not recorded

## Reactions catalysed
Nonaketamide monocyclic intermediate <=> Nonaketamide tricyclic intermediate